GALNT4 (Homo sapiens): relations recorded in Recon X
These relations were computed from reaction records, so a cited paper may support only one of the underlying steps.

GALNT4 catalyses a step that follows the step catalysed by SLC35A2 [PMID 8889805, 9010752, 9399569, 9562625, 9765313, 10767557 and 5 more].
GALNT4 catalyses a step that precedes the step catalysed by C1GALT1 [PMID 9765313, 10767557, 11677243, 12417297, 12507512, 12634319 and 1 more]; ENTPD4 [PMID 9556635, 9765313, 10393803, 10767557, 10858452, 12417297 and 3 more]; GCNT1 [PMID 9765313, 9915862, 10767557, 12417297, 12507512, 12634319 and 1 more]; ST6GALNAC1 [PMID 9765313, 10767557, 12417297, 12507512, 12634319, 15147861].
GALNT4 controls consumption of UDP-N-acetyl-D-galactosamine(2-) [PMID 9295285, 9394011, 9765313, 10767557, 12417297, 12507512 and 3 more].
GALNT4 controls production of Tn antigen [PMID 9765313, 10767557, 12417297, 12507512, 12634319, 15147861]; UDP(3-) [PMID 9295285, 9394011, 9765313, 10767557, 12417297, 12507512 and 3 more].